MNXR193255: aldehyde ferredoxin oxidoreductase

Reaction: propanoate (MNXM1094052) + 2 a reduced ferredoxin [iron-sulfur] cluster (MNXM169) + 3 H(+) (MNXM1) = 2 an oxidized ferredoxin [iron-sulfur] cluster (MNXM178) + propanal (MNXM821) + H2O (WATER)
Mass and charge balanced.
Compounds:
- propanoate (MNXM1094052; chebi:17272), C3H5O2, charge -1, SMILES CCC(=O)[O-]
- a reduced ferredoxin [iron-sulfur] cluster (MNXM169; metacycM:Reduced-ferredoxins), Fe2S2*8, charge 1, SMILES [*][*][Fe+2]1([*][*])[S-2][Fe+3]([*][*])([*][*])[S-2]1
- H(+) (MNXM1; mnx:PROTON), H, charge 1, SMILES [H+]
- an oxidized ferredoxin [iron-sulfur] cluster (MNXM178; metacycM:Oxidized-ferredoxins), Fe2S2*8, charge 2, SMILES [*][*][Fe+3]1([*][*])[S-2][Fe+3]([*][*])([*][*])[S-2]1
- propanal (MNXM821; chebi:17153), C3H6O, charge 0, SMILES CCC=O
- H2O (WATER; mnx:WATER), H2O, charge 0, SMILES [H]O[H]
EC numbers: 1.2.7.5 (aldehyde ferredoxin oxidoreductase)

The same reaction in each source database:
- MetaCyc RXN-21606: 1-propanal + H2O + 2 an oxidized ferredoxin [iron-sulfur] cluster => propanoate + 3 H+ + 2 a reduced ferredoxin [iron-sulfur] cluster
